Kinetic measurements of one enzymatic reaction
Plasmodium falciparum: protein acetyllysine N-acetyltransferase (EC 2.3.1.286), PF3D7_0617900 (C6KT19), Sir2A (Q8IE47). Source: Plasmodium falciparum Sir2 is an NAD+-dependent deacetylase and an acetyllysine-dependent and acetyllysine-independent NAD+ glycohydrolase (PMID 18729382).
  forward direction; rate law Michaelis-Menten; recombinant; 30 °C; rate const. 0.0014 s^-1, concentration(Methanol) 0.3, Km(acetylated Histone H3-peptide) 0.000119 M, kcat 0.00016 s^-1, concentration(acetylated Histone H3-peptide) 0 to 0.0005 M, concentration(NAD+) 0.0004 M, concentration(unknown compound) 8e-06 M

Reaction: NAD+ + Methanol + acetylated Histone H3-peptide <-> Nicotinamide + acetylated Histone H3-peptide + beta-1-O-Methyl-adenosine diphosphoribose (SABIO-RK)